Pathway: tetrahydrofolate interconversion
Organism: Staphylococcus aureus (strain COL)

Class: One-carbon metabolism

Member: Formate--tetrahydrofolate ligase, gene fhs (SACOL1782), UniProt Q5HF42, EC 6.3.4.3
  (6S)-5,6,7,8-tetrahydrofolate + formate + ATP = (6R)-10-formyltetrahydrofolate + ADP + phosphate [RHEA:20221]
  Evidence for the pathway: by sequence model
Member: Bifunctional protein FolD, gene folD (SACOL1072), UniProt Q5HH21, EC 1.5.1.5, 3.5.4.9
  (6R)-5,10-methylene-5,6,7,8-tetrahydrofolate + NADP(+) = (6R)-5,10-methenyltetrahydrofolate + NADPH [RHEA:22812]
  (6R)-5,10-methenyltetrahydrofolate + H2O = (6R)-10-formyltetrahydrofolate + H(+) [RHEA:23700]
  Evidence for the pathway: by sequence model
Member: Serine hydroxymethyltransferase, gene glyA (SACOL2105), UniProt Q5HE87, EC 2.1.2.1
  (6R)-5,10-methylene-5,6,7,8-tetrahydrofolate + glycine + H2O = (6S)-5,6,7,8-tetrahydrofolate + L-serine [RHEA:15481]
  Cofactors: pyridoxal 5'-phosphate
  Location: Cytoplasm
  Function: Catalyzes the reversible interconversion of serine and glycine with tetrahydrofolate (THF) serving as the one-carbon carrier. This reaction serves as the major source of one-carbon groups required for the biosynthesis of purines, thymidylate, methionine, and other important biomolecules. Also exhibits THF-independent aldolase activity toward beta-hydroxyamino acids, producing glycine and aldehydes, via a retro-aldol mechanism.
  Evidence for the pathway: by sequence model
